3-N-1(spermine)-7, 24-dihydroxy-5-cholestane 24-sulfate
Caenorhabditis elegans, Comparative Toxicogenomics Database, MeSH C441128

Effects on cell and tissue processes:
- 3-N-1(spermine)-7, 24-dihydroxy-5-cholestane 24-sulfate affects regulation of amyloid fibril formation (PMID 30644384)
